MNXR118570: galactose 1-dehydrogenase [NAD(P)+]

Reaction: D-galactose + NAD(P) = NAD(P)H + D-galactono-1,5-lactone
Not balanced or not checked.
EC numbers: 1.1.1.359 (aldose 1-dehydrogenase [NAD(P)(+)])

The same reaction in each source database:
- MetaCyc RXN-14234 (galactose 1-dehydrogenase [NAD(P)+]): D-galactopyranose + NAD(P)+ = D-galactono-1,5-lactone + NAD(P)H + H+
- ModelSEED rxn42830 (galactose 1-dehydrogenase [NAD(P)+]): Galactose + NAD-P-OR-NOP = H+ + D-Galactono-1,5-lactone + NADH-P-OR-NOP
